Reaction: 3CLpro + 8-Trifluoromethyladenine <-> Enzyme-inhibitor complex (SABIO-RK)

SARS coronavirus: SARS coronavirus main proteinase (EC 3.4.22.69), 1a (P0C6U8), rep (P0C6X7). Source: Identification of novel drug scaffolds for inhibition of SARS-CoV 3-Chymotrypsin-like protease using virtual and high-throughput screenings. Version 2 (PMID 24332657).
  8-Trifluoromethyladenine + 3CLpro => Enzyme-inhibitor complex